3 reactions in ModelSEED biochemistry, ordered through shared intermediates.

1. UDP-D-galacturonate:1,4-alpha-poly-D-galacturonate 4-alpha-D-galacturonosyltransferase (rxn06659): UDP => UDPgalacturonate. EC 2.4.1.43
2. RXN-2081.c (rxn23767): S-Adenosyl-L-methionine + 1-4-alpha-D-galacturonosyl <=> S-Adenosyl-homocysteine + Methylesterified-homogalacturonan. EC 2.1.1.-
3. unnamed reaction (rxn41899): S-Adenosyl-L-methionine + 1-4-alpha-D-galacturonosyl <=> S-Adenosyl-homocysteine + H+ + Pectin

Name of this MetaCyc pathway: homogalacturonan biosynthesis
Classes: Polysaccharide Biosynthesis; Glycan Biosynthesis; Cell Structure Biosynthesis; Glycan Pathways; Carbohydrate Biosynthesis
Contained in: Primary Cell Wall; Plant Cell Structures